# Membrane-bound lytic murein transglycosylase A (mltA, b2813, UniProt P0A935); also called Mlt38, Murein hydrolase A

Organism: Escherichia coli K-12 MG1655
EC: 4.2.2.n1
Location: Cell outer membrane; Lipid-anchor
General function: Involved in hydrolase activity, hydrolyzing O-glycosyl compounds
Specific function: Murein-degrading enzyme. May play a role in recycling of muropeptides during cell elongation and/or cell division. Degrades murein glycan strands and insoluble, high-molecular weight murein sacculi

## Reactions
two linked disacharide tetrapeptide and tripeptide murein units (uncrosslinked, middle of chain) => N-Acetyl-D-glucosamine(anhydrous)N-Acetylmuramyl-tripeptide + N-Acetyl-D-glucosamine(anhydrous)N-Acetylmuramyl-tetrapeptide
two linked disacharide tripeptide murein units (uncrosslinked, middle of chain) => 2 N-Acetyl-D-glucosamine(anhydrous)N-Acetylmuramyl-tripeptide
two linked disacharide tetrapeptide murein units (uncrosslinked, middle of chain) => 2 N-Acetyl-D-glucosamine(anhydrous)N-Acetylmuramyl-tetrapeptide
three disacharide linked murein units (tetrapeptide crosslinked tetrapeptide (A2pm->D-ala), one uncrosslinked tetrapaptide) (middle of chain) => N-Acetyl-D-glucosamine(anhydrous)N-Acetylmuramyl-tetrapeptide + two disacharide linked murein units, tetrapeptide corsslinked tetrapeptide (A2pm->D-ala) (middle of chain)

## Metabolites
N-Acetyl-D-glucosamine(anhydrous)N-Acetylmuramyl-tetrapeptide; N-Acetyl-D-glucosamine(anhydrous)N-Acetylmuramyl-tripeptide

## Gene Ontology
Component: cell part; membrane; outer membrane
Function: catalytic activity; hydrolase activity; hydrolase activity, acting on glycosyl bonds; hydrolase activity, hydrolyzing O-glycosyl compounds
Process: aminoglycan metabolic process; carbohydrate metabolic process; glycosaminoglycan metabolic process; metabolic process; peptidoglycan metabolic process; peptidoglycan turnover; polysaccharide metabolic process; primary metabolic process

## References
PMID 9278503, PMID 16738553, PMID 9287002, PMID 8288527, PMID 10037771